Text mining of the figure suggests these Homo sapiens genes: CDKN2A, MDM2, EPAS1, XRCC1, VHL, TP53

Caption: Figure 1. Model for interactions between progerin and p53 pathway. This diagram, reproduced and enhanced from Jung et al., demonstrates the proposed interactions between progerin and p53 in different settings. In normal cells (left), low progerin activity permits a normal p53 response pathway. In HGPS cells (middle), high progerin expression leads to reduced p53 levels, although evidence exists that p53 can still be active in the presence of progerin in this context. Aging may also lead to enhanced progerin levels or activity, with similar consequences for p53. The fates of VHL and HIF-2a require further exploration. In renal cell carcinomas (right), loss of VHL leads to enhanced progerin and HIF-2a levels, both of which inhibit p53 through apparently independent pathways.
Paper: A new connection between VHL and cancer threads through progerin. Brian K Kennedy. Cell Cycle. 2013 Sep 1;12(17):2721-2722. PMC3899184, F1
Pathway figure: A new connection between VHL and cancer threads through progerin
